Enzyme: anhydro-N-acetylmuramic acid kinase
EC 2.7.1.170
Class: Transferases > Transferring phosphorus-containing groups > Phosphotransferases with an alcohol group as acceptor
Systematic name: ATP:1,6-anhydro-N-acetyl-beta-muramate 6-phosphotransferase
Also called: anhMurNAc kinase; AnmK

[Reaction]
- ATP + 1,6-anhydro-N-acetyl-beta-muramate + H2O = ADP + N-acetylmuramate 6-phosphate

[Reactions in KEGG]
- ATP + 1,6-Anhydro-N-acetyl-beta-muramate + H2O <=> ADP + N-Acetyl-beta-muramate 6-phosphate (R09640)
- ATP + 1,6-Anhydro-N-acetyl-beta-muramate + H2O <=> ADP + N-Acetylmuramic acid 6-phosphate (R12755)

[Substrates]
- ATP; 1,6-anhydro-N-acetyl-beta-muramate; H2O

[Products]
- ADP; N-acetylmuramate 6-phosphate

[Pathways]
- Amino sugar and nucleotide sugar metabolism (map00520)
- Metabolic pathways (map01100)

[Comment]
- This enzyme, along with EC 4.2.1.126, N-acetylmuramic acid 6-phosphate etherase, is required for the utilization of anhydro-N-acetylmuramic acid in proteobacteria. The substrate is either imported from the medium or derived from the bacterium's own cell wall murein during cell wall recycling. The product N-acetylmuramate 6-phosphate is produced as a 7:1 mixture of the alpha- and beta-anomers.

[Orthologs]
- anhydro-N-acetylmuramic acid kinase (anmK, K09001): E. coli anmK

[History]
- EC 2.7.1.170 created 2011, modified 2011

[References]
- Uehara T et al. Recycling of the anhydro-N-acetylmuramic acid derived from cell wall murein involves a two-step conversion to N-acetylglucosamine-phosphate. J Bacteriol 187:3643-9 (2005) PMID:15901686
- Uehara T et al. MurQ Etherase is required by Escherichia coli in order to metabolize anhydro-N-acetylmuramic acid obtained either from the environment or from its own cell wall. J Bacteriol 188:1660-2 (2006) PMID:16452451
- Bacik JP et al. Molecular basis of 1,6-anhydro bond cleavage and phosphoryl transfer by Pseudomonas aeruginosa 1,6-anhydro-N-acetylmuramic acid kinase. J Biol Chem 286:12283-91 (2011) PMID:21288904
